Organism: Saccharomyces cerevisiae
Source: UbiBrowser, known E3 ligase substrates

Substrates (3):
- HO (Hop): PMID 22199232
- POL30 (proliferating cell nuclear antigen): PMID 22199232
- RAD5 (DNA helicase RAD5): PMID 22199232

E3 family: RING
E3 ubiquitin ligase: RAD18 (E3 ubiquitin-protein ligase RAD18)
